(Z)-3-ureidoacrylate amidohydrolase
KEGG reaction R12625

## Equation
Ureidoacrylate + H2O <=> Aminoacrylate + CO2 + Ammonia

## Compounds
- H2O (C00001, H2O)
- CO2 (C00011, CO2)
- Ammonia (C00014, NH3)
- Aminoacrylate (C20253, C3H5NO2)
- Ureidoacrylate (C20254, C4H6N2O3)

## Substrate-product pairs
- Aminoacrylate / Ureidoacrylate (RC02737)

## Enzymes
- ureidoacrylate amidohydrolase (EC 3.5.1.110)

## Comment
- two-step reaction (see R09980+R07316)
